Pathway figure: Gene ontology terms and KEGG pathways
Paper: Immunotyping of tumor-infiltrating lymphocytes in triple-negative breast cancer and genetic characterization. Gabriela Sofia Gomez-Macias, et al. Oncol Lett. 2020 Nov;20(5):140. PMC7471657, F3
Possible Homo sapiens genes, matched automatically to the figure's text: CD68, IL6, KRT20, FOXP3, CD274, CD8A, PDCD1, CD4, CD3G, MS4A1, CD3E, CD3D, CD247, SNCA, SPATA2, PTPRC

Caption: Gene ontology terms and KEGG pathways. Predicted target genes (CD68, IL6, FOXP3, PTPRC, CD274, CD4, CD8A, PDCD1, CD3G, CD3D, CD247, CD3E, KRT20, MS4A1, CD3EAP, SPATA2 and SNCA) and PPI networks of target genes. (A) STRING PPI network of co-expressed and interacting genes. The clusters of 17 genes represent proteins. The colored nodes represent proteins, white nodes represent second-shell interactions, filled nodes for 3D known or predicted structures and edges represent protein-protein associations that did not necessarily need to bind physically to each other. (B) KEGG pathways associated with the proteins identified and reported in the STRING analysis. Red represents the T-cell receptor pathway, blue represents the hematopoietic cell lineage, green represents Th17 cell differentiation, purple represents primary immunodeficiency, yellow represents Th1 and Th2 cell differentiation. KEGG, Kyoto Encyclopedia of Genes and Genomes; PPI, protein-protein interactions network.
